Pathway figure: One of the networks of genes strongly induced in dendritic cells but less so, unchanged, or suppressed in macrophages
Paper: Cross Species Expression Analysis of Innate Immune Response. Yong Lu, et al. J Comput Biol. 2010 Mar;17(3):253-268. PMC3198893, FIG. 5
Possible Homo sapiens genes, matched automatically to the figure's text: MC2R, FSHR, TRAF2, HNF4A, PPP1R10, PPM1J, RNF4, EWSR1

Caption: One of the networks of genes strongly induced in dendritic cells but less so, unchanged, or suppressed in macrophages. (The legend is the same as in .) The network was constructed by Ingenuity Pathway Analysis (www.ingenuity.com). The gray-colored nodes are genes inferred to be expressed at high levels in dendritic cells but not in macrophages, regardless of the bacteria type or species. White-colored nodes are genes interacting with such induced genes. Many known dendritic immune response genes are present in this network. CD86 is an essential costimulatory molecule and is also a marker of dendritic cell maturation. TAP is involved in the transportation of peptides generated by the proteosome from the cytosol to endoplasmic reticulum, which is an important step in MHC class I antigen presentation, a major function of dendritic cells. The profiles of CD86 are shown in .
